Reaction: H+ + NADPH + dTDP-L-4-oxovancosamine <-> NADP+ + dTDP-L-epivancosamine (SABIO-RK)